EC 3.4.17.11: glutamate carboxypeptidase

Reaction catalysed:
- Release of C-terminal glutamate residues from a wide range of N-acylating moieties, including peptidyl, aminoacyl, benzoyl, benzyloxycarbonyl, folyl and pteroyl groups
Other names: carboxypeptidase G; carboxypeptidase G1; carboxypeptidase G2
Comments:
- Produced by pseudomonads, Flavobacterium sp. and Acinetobacter sp.
- Its ability to hydrolyze pteroyl-L-glutamate (folic acid) has led to its use as a folate-depleting, antitumor agent.
- Belongs to peptidase family M20A.
Class: Hydrolases (EC 3.-.-.-) > Acting on peptide bonds (peptidases) (EC 3.4.-.-) > Metallocarboxypeptidases (EC 3.4.17.-)
Cofactors recorded on its proteins: Zn(2+) (1)

Swiss-Prot proteins (1 in 1 organisms):
- Pseudomonas sp. (strain RS-16): cpg2 (P06621)
